Possible Homo sapiens genes, matched automatically to the figure's text: CDK6, E2F1, PCNA, AR

Caption: Proposed action mechanism of 6SL in TP-induced BPH rats and BPH-1 cells. 6SL demonstrated anti-proliferative effects in a testosterone-induced BPH rat model and on BPH-1 cells by regulating the pRB/E2F1–AR pathway. 6SL inhibited prostate enlargement via controlling androgen/AR signaling-dependent hyperproliferation. AR influences E2F-regulated transcription that plays a paramount role in cell cycle progression and apoptosis signaling. Here, inhibition of E2F1/pRb and cell cycle progression by 6SL may be attributed to its anti-proliferative properties, supporting its regulation of the pRB/E2F1–AR network.
Paper: 6′-Sialyllactose Ameliorates In Vivo and In Vitro Benign Prostatic Hyperplasia by Regulating the E2F1/pRb–AR Pathway. Bo-Ram Jin, et al. Nutrients. 2019 Sep;11(9):2203. PMC6770807, F6
Pathway figure: Proposed action mechanism of 6SL
